MNXR194844: alcohol sulfotransferase

Reaction: adenosine 3',5'-bisphosphate + Cholesterol sulfate = 3'-phosphoadenylyl sulfate + Cholesterol
Not balanced or not checked.
Compounds:
- adenosine 3',5'-bisphosphate (MNXM1103458; chebi:58343), C10H11N5O10P2, charge -4, SMILES NC1=NC=NC2=C1N=CN2[C@@H]1O[C@H](COP(=O)([O-])[O-])[C@@H](OP(=O)([O-])[O-])[C@H]1O
- Cholesterol sulfate (MNXM1137231; sabiorkM:31518), C27H46O, charge 0, SMILES CC(C)CCC[C@@H](C)[C@H]1CC[C@H]2[C@@H]3CC=C4C[C@@H](O)CC[C@]4(C)[C@H]3CC[C@]12C
- 3'-phosphoadenylyl sulfate (MNXM1104555; chebi:58339), C10H11N5O13P2S, charge -4, SMILES NC1=NC=NC2=C1N=CN2[C@@H]1O[C@H](COP(=O)([O-])OS(=O)(=O)[O-])[C@@H](OP(=O)([O-])[O-])[C@H]1O
- Cholesterol (MNXM726123; sabiorkM:1964), C27H46O, charge 0, SMILES CC(C)CCC[C@@H](C)[C@H]1CC[C@H]2[C@@H]3CC=C4C[C@@H](O)CC[C@]4(C)[C@H]3CC[C@]12C
EC numbers: 2.8.2.2 (alcohol sulfotransferase)

The same reaction in each source database:
- SABIO-RK 15393: 3'-Phosphoadenylyl sulfate + Cholesterol = Adenosine 3',5'-bisphosphate + Cholesterol sulfate
